Regulation of miRNA expression in response to maternal disease and stress
Adverse Intrauterine Environment and Cardiac miRNA Expression. Mitchell C. Lock, et al. Int J Mol Sci. 2017 Dec;18(12):2628. PMC5751231, Figure 7

Regulation of miRNA expression in response to maternal disease and stress. HSP60, SRF, HDAC4 and CCND2 have been associated with cardiomyocyte hypertrophy, apoptosis and regulation of cardiomyocyte endowment [] and are targets of miR-1 and miR-133a in the heart, that are dysregulated by maternal hypertension [,]. miR-629a regulates TRIM33 expression that in turn regulates the TGFβ/Smad signaling pathway which has been associated with cardiac fibrosis, hypertrophy and apoptosis []. miR-142 mediates a number of target genes including IL-6 [], a potent myokine. The Fos/AP-1 pathway is a key component of cardiac inflammation and is a predicted target of miR-146a []. Placenta produced miR-517a has been associated with low birth fetuses and targets PRKG1 which has been associated with thoracic aortic disease [,]. miR-24 is a modulator of cell cycle, targeting E2F2 []. miR-29 targets TGFβ expression and has been associated with increased cardiac fibrosis after myocardial infarction []. miR-208 and miR-499 has been shown to regulate MYH7 a contractile subunit in the heart, and is associated with heart failure [,]. miR-16 targets ADRA1A and is associated with hypertensive heart disease []. GATA4 expression has been shown regulate miR-144 expression and modulate the response to ischemia/reperfusion cardiomyocyte injury []. miR-20b is an important regulator of apoptosis, differentiation and mitochondrial function []. HSP60; heat shock protein 60, SRF; serum response factor; HDAC4; histone deacetylase 4, CCND2; cyclin D2, TRIM33; tripartite motif containing 33, IL-6; interleukin 6, AP-1; activator protein 1, PRKG1; cGMP-dependent protein kinase 1, E2F2; E2F transcription factor 2, TGFβ; transforming growth factor β, MYH7; myosin heavy chain 7, ADRA1A; α-1A adrenergic receptor.

Text mining of the figure suggests these Homo sapiens genes: MIR517C, E2F2, TRIM33, SRF, PRKG1, MYH7, HDAC4, FOS, CCND2, ADRA1A
